Novel Insights into Alcoholic Liver Disease: Iron Overload, Iron Sensing and Hemolysis
Novel Insights into Alcoholic Liver Disease: Iron Overload, Iron Sensing and Hemolysis. Sebastian Mueller, et al. J Transl Int Med. 2022 Jun;10(2):92-124. PMC9328032, F6

(A) Iron homeostasis and utilization in the body. Dietary iron is absorbed in the duodenum and binds to transferrin. Iron is then delivered to the bone marrow for erythropoiesis the major utilization pathway. Senescent RBCs are phagocytosed by macrophages (erythrophagocytosis) and ca. 90% of iron is recycled for heme synthesis. Excess iron is stored in ferritin in the liver. Regulation of iron metabolism by hepcidin and factors which influence hepcidin expression is also shown. Black circles indicate potential sites of alcohol interference. (B) Heme degradation by HO1. Notably, the heme binding respiratory chain-blocker CO is produced and toxic iron is release. In addition, bilirubin is ultimately conjugated in the liver and excreted through the biliary system. Bilirubin and bile acids can both cause eryptosis and hemolysis at higher concentrations. FPN: ferroportin; HFE: hemochromatosis protein; BMP: bone morphogenetic protein; LPS: lipopolysaccharide; RBC: red blood cell.

Text mining of the figure suggests these Homo sapiens genes: HMOX1, HAMP, IL6, HFE, TNF, SLC40A1, BMP1, BMP2, BMP3, BMP4, BMP5, BMP6, BMP7, BMP8A, BMP8B, BMP10, BMP15, GDF1, GDF2, GDF3, GDF5, GDF6, GDF7, IRF6
